edc1
Schizosaccharomyces pombe, Gene Ontology annotations (PomBase)

Regulator gene: SPAC18G6.09c, protein Edc1

Activated targets (1):
- dcp2 (SPAC19A8.12), mRNA-decapping complex catalytic subunit Dcp2: target of mRNA phosphatase activator activity, direct assay, PMID 27183195; target of mRNA phosphatase activator activity, direct assay, during or as part of mRNA methylguanosine-cap decapping, PMID 27354705
